# UGT2B4 substrate
KEGG drug group DG03189

Class
  Metabolizing enzyme substrate
  DG02924  UGT substrate

Members
  D09592  Canagliflozin (USAN/INN); Canagliflozin hydrate (JAN)  <JP/US>
  Dihydrocodeine
  D07831  Dihydrocodeine (INN)
  D01481  Dihydrocodeine phosphate (JP18)  <JP>
  D03825  Dihydrocodeine bitartrate (USP)
  D07832  Dihydrocodeine thiocyanate
  D08695  dl-Methylephedrine hydrochloride, dihydrocodeine phosphate, diprophylline, diphenhydramine salicylate, acetaminophen and bromovalerylurea  <JP>
  D11150  Cenobamate (JAN/USAN/INN)  <US>
  Codeine
  C06174  Codeine
  D00195  Codeine (USP)
  D02101  Codeine phosphate (USP); Codeine phosphate hydrate (JP18)  <JP>
  D03579  Codeine polistirex (USAN)
  D03580  Codeine sulfate (USP)  <US>
  D07740  Codeine hydrochloride
  D12312  Codeine phosphate and chlorpheniramine maleate  <US>
  D12313  Chlorpheniramine polistirex and codeine polistirex
  D04313  Dihydrocodeine phosphate, dl-methylephedrine hydrochloride and Chlorpheniramine maleate  <JP>
  D04338  Dihydrocodeine phosphate, ephedrine hydrochloride and ammmonium chloride
  D10897  Teneligliptin and canagliflozin  <JP>
  D08697  Platycodon fluidextract, glycyrrhiza extract, plantago herb extract, peony root extract and dihydrocodeine phosphate
  D11860  Butalbital, aspirin, caffeine and codeine  <US>
  D11851  Butalbital, acetaminophen, caffeine and codeine phosphate  <US>
